# GLUK1-GLUK2 glutamate ionotropic kainate-type receptor complex
Organism: Homo sapiens
Complex Portal accession: CPX-8545
Also called: GRIK1/2 receptor complex; GluK1/K2 receptor complex; KAR receptor complex; Glutamate receptor complex
Assembly: Heterotetramer

An ionotropic glutamate receptor which localizes either post-synaptically to drive synaptic depolarization or pre-synaptically to regulate neurotransmitter release. Belonging to the kainate-type glutamate receptors (KARs) sub-family, GluKs are ligand-gated cation channels activated by the neurotransmitter l-glutamate. GluKs play complex roles in neural development and CNS function.

Properties: Binding to L-glutamate results in a conformational change which leads to the opening of the cation channel. This causes the conversion of a chemical signal into an electrical impulse and an influx of calcium and sodium ions, leading to membrane depolarization. The receptor then desensitizes rapidly and enters a transient inactive state, characterized by the presence of the bound agonist. GLUK1-GLUK2 tetramers may form in combinations of 2:2, 3:1 or 1:3 stoichiometries.

Gene Ontology: kainate selective glutamate receptor activity (GO:0015277); glutamate receptor signaling pathway (GO:0007215); glutamate binding (GO:0016595); ligand-gated monoatomic ion channel activity involved in regulation of presynaptic membrane potential (GO:0099507); kainate selective glutamate receptor complex (GO:0032983); glutamatergic synapse (GO:0098978)

Components:
GRIK1 (Glutamate receptor ionotropic, kainate 1, UniProt P39086), 3 copies
GRIK2 (Glutamate receptor ionotropic, kainate 2, UniProt Q13002), 3 copies

Reactome: R-HSA-450210
Evidence: biological system reconstruction evidence based on orthology evidence used in manual assertion (ECO:0005544)